Miro GTPase Cycle

Organism: Homo sapiens
Source: Reactome R-HSA-9715370

Part of: Signaling by Rho GTPases, Miro GTPases and RHOBTB3
Sub-pathways:
- RHOT2 GTPase cycle
- RHOT1 GTPase cycle

Miro GTPases are a separate family of Ras-related GTPases that are sometimes included in the atypical RHO GTPases group, but are phylogenetically distinct from the Rho family (Jaffe and Hall 2005; Boureux et al. 2007; Devine et al. 2016; Liu et al. 2017). Miro GTPases possess an additional GTPase domain more closely related to Rheb (Klosowiak et al. 2013). Miro family of RAS-like GTPases includes two members, RHOT1 and RHOT2. RHOT1 and RHOT2 regulate the movement of mitochondria (Schwarz 2013; Devine et al. 2016) and peroxisomes (Castro et al. 2018, Okumoto et al. 2018, Covill-Cooke et al. 2020).
PMID: 31894645, 29364559, 26707701, 16212495, 24071720, 28610953, 23732472, 17035353, 29222186

Members (sub-pathways included) (8): MFN1, MFN2, MYO19, RAP1GDS1, RHOT1, RHOT2, TRAK1, TRAK2